Pathway figure: Different metabolic pathways for metabolism of glycerol
Paper: Biodiesel biorefinery: opportunities and challenges for microbial production of fuels and chemicals from glycerol waste. João R M Almeida, et al. Biotechnol Biofuels. 2012;5:48-48. PMC3467170, F3

Caption: Different metabolic pathways for metabolism of glycerol. Production of 1,3-PDO by Enterobacteriaceae family members is shown in red. DHA production by G. oxydans is shown in blue. Ethanol and formate production pathways in the fermentative utilization of glycerol by E. coli are shown in gray. Proposed pathway for the conversion of glycerol to glyceric acid is shown in green. Dashed lines indicate multiple steps or unknown enzyme(s) (GA pathway). Main products are highlighted in color- filled boxes. Abbreviations: GLY, glycerol; GLY-Dhd, GLY dehydrogenase; DHA, dihydroxyacetone; DHA-Kin, DHA kinase; DHAP, DHA phosphate; PYR, pyruvate; GLY-Dht, GLY dehydratase; 3HPA, 3-hydroxyapropionaldehyde; 1,3-PDO-Dhd, 1,3-PDO dehydrogenase; GLY-DhdE, membrane-bound GLY-Dhd; GLY-Kin, GLY kinase, G3P, glycerol 3-phosphate, G3P-Dhd, G3P dehydrogenase; PPP, pentose phosphate pathway; PFL, pyruvate formate-lyase; mAdh: membrane-bound alcohol dehydrogenase.
